RBM48
Organism: Homo sapiens
Identifier: Q5RL73
Protein name: RNA-binding protein 48

Regulation collected from pathway and interaction resources:
1. AR (Androgen receptor) regulates transcription of RBM48 [HTRIdb; PMID 20610535]
2. Binding partners, no direction known: ARMC7 [HINT, HuRI, IntAct; PMID 33509932, 33961781, 32296183]; NUDT21 [HPRD, Lit-BM-17; PMID 16169070, 21900206]; TK1 [HPRD, Lit-BM-17; PMID 16169070, 21900206]

Intercellular roles and location: intracellular